Possible Homo sapiens genes, matched automatically to the figure's text: IGFBP7, CD93, MMRN2, CRK, CDC42, RAC1, RHOA, SRC, PAK2, CDH1, RAB5C

Caption: The signal pathway mediated by CD93 in ECs. (1) Integrin participated in the activation of Src and FAK, and CD93 ensured FAK activation. (2) Cell adhesion on laminin caused DG phosphorylation, phosphorylated DG recruits Src, integrin-induced Scr activation, and activated Src was induced to phosphorylate the CD93 cytoplasmic domain. Phosphorylated CD93 recruits and phosphorylated Cb1, phosphorylated the Cb1 receptor, and interacted with Crk, which interacted with DOCK180 and regulated downstream Rho GTPases, including Rac1, Cdc42, and RhoA. (3) The cytoplasmic region of CD93 interacted with moesin and F-actin. (4) Dystroglycan interacted with dystrophin, and dystrophin interacted with F-actin. (5) The small GTPase Rab5c participated in cycling CD93 to the surface of ECs, and CD93, MMRN2, and β1 integrin form a complex in the Rab5c endosomal compartment Alt Text: There are two connected cells in the figure, the left side depicts the intrinsic signaling pathway, and the right side depicts the changes in the related protein backbone and the transport of molecules
Paper: Angiogenesis modulated by CD93 and its natural ligands IGFBP7 and MMRN2: a new target to facilitate solid tumor therapy by vasculature normalization. Yang Li, et al. Cancer Cell Int. 2023;23:189. PMC10474740, F3
Pathway figure: Angiogenesis modulated by CD93 and its natural ligands IGFBP7 and MMRN2: a new target to facilitate solid tumor therapy by vasculature normalization
